# Poxviridae mRNA-capping enzyme catalytic subunit
KEGG ortholog K25991
Symbol: D1R
EC: 3.1.3.33, 2.7.7.50, 2.1.1.56

Functional classification
* KEGG Orthology (KO) > Brite Hierarchies > Viral protein families > Viral proteins
* Enzymes > 2. Transferases > 2.1  Transferring one-carbon groups > 2.1.1  Methyltransferases > 2.1.1.56  mRNA (guanine-N7)-methyltransferase
* Enzymes > 2. Transferases > 2.7  Transferring phosphorus-containing groups > 2.7.7  Nucleotidyltransferases > 2.7.7.50  mRNA guanylyltransferase
* Enzymes > 3. Hydrolases > 3.1  Acting on ester bonds > 3.1.3  Phosphoric-monoester hydrolases > 3.1.3.33  polynucleotide 5'-phosphatase
* Viral proteins > dsDNA viruses > Poxviridae

Cross-references
* GO: 0004651 0004484 0004482

References
* Niles EG et al. Nucleotide sequence and genetic map of the 16-kb vaccinia virus HindIII D fragment. Virology 153:96-112 (1986) PMID:3739227
* Shuman S. Catalytic activity of vaccinia mRNA capping enzyme subunits coexpressed in Escherichia coli. J Biol Chem 265:11960-6 (1990) PMID:2164022
